MNXR106104: Resistance-Nodulation-Cell Division (RND)

Reaction: hydrogencarbonate [side 1] + 2,4-dinitrophenyl-S-glutathione [side 1] + L-thyroxine [side 2] = hydrogencarbonate [side 2] + 2,4-dinitrophenyl-S-glutathione [side 2] + L-thyroxine [side 1]
Mass and charge balanced. Transport between compartments.
EC numbers: 2.A.60.1.14

The same reaction in each source database:
- BiGG r2207 (Resistance-Nodulation-Cell Division (RND)): Bicarbonate [extracellular] + L-Thyroxine [cytosol] + S-glutathionyl-2-4-dinitrobenzene [extracellular] = Bicarbonate [cytosol] + L-Thyroxine [extracellular] + S-glutathionyl-2-4-dinitrobenzene [cytosol]
- VMH r2207: Bicarbonate [cytosol] + L-thyroxine [extracellular] + 1-(S-Glutathionyl)-2,4-Dinitrobenzene [cytosol] => Bicarbonate [extracellular] + L-thyroxine [cytosol] + 1-(S-Glutathionyl)-2,4-Dinitrobenzene [extracellular]
